Compound: E3040
KEGG compound C11593

## Properties
  Formula: C16H17N3OS
  Exact mass: 299.1092
  Mol weight: 299.39

## Cross-references
  PubChem: 13758
  ChEBI: 4732
  NIKKAJI: J596.145I
